Quinolines
Danio rerio, Comparative Toxicogenomics Database, MeSH D011804

Interactions in context:
- [Quinolines binds to and results in decreased activity of GPER1 protein] which results in decreased susceptibility to 1-(4-(6-bromobenzo(1,3)dioxol-5-yl)-3a,4,5,9b-tetrahydro-3H-cyclopenta(c)quinolin-8-yl)ethanone (PMID 21984484)
